Impact of HER2-mediated inhibition of MLK3 kinase activity on breast cancer cell death and tumorigenesis (survival)
Human Epidermal Growth Factor Receptor 2 (HER2) Impedes MLK3 Kinase Activity to Support Breast Cancer Cell Survival. Subhasis Das, et al. J Biol Chem. 2015 Aug 28;290(35):21705-21712. PMC4571892, FIGURE 6

Impact of HER2-mediated inhibition of MLK3 kinase activity on breast cancer cell death and tumorigenesis (survival). Inhibition of HER2-HER3 pathway by trastuzumab or lapatinib inactivates downstream PI3K/AKT. The inhibition of AKT leads to activation of MLK3 and its downstream MKK4/7-JNK axis and promotes HER2+ breast cancer cell death via induction of pro-apoptotic factors by AP1 transcription factor. On contrary, the activation of HER3 by its ligand, heregulin (HRG), or amplification of HER2 activates the PI3K/AKT pathway and inhibition of MLK3 kinase activity via S674 phosphorylation by AKT. The inhibition of MLK3 ultimately prevents the downstream JNK-mediated AP1 activation and induction of pro-apoptotic factors, finally leading to tumorigenesis.
